Pathway figure: Oxidative stress in sepsis-associated encephalopathy (SAE)
Paper: Role of oxidative stress in sepsis: Mechanisms, pathways, and therapeutic strategies. Xin-Ru Yang, et al. J Pharm Anal. 2026 Apr;16(4). PMC13091083, F6
Text mining of the figure suggests these Homo sapiens genes: ACE2, NLRP3, SIRT1

Caption: Role of oxidative stress in sepsis-associated encephalopathy (SAE). SAE can cause cognitive impairment in patients. Oxidative stress activates neuroinflammatory pathways, including NLR family pyrin domain-containing 3 (NLRP3) inflammasome, mitogen-activated protein kinase (MAPK), and nuclear factor κB (NF-κB), leading to the release of pro-inflammatory cytokines. Reactive oxygen species (ROS) also impair mitochondrial function by affecting mitochondrial dynamics and mitochondrial permeability transition pore (mPTP). Various agents activate nuclear factor erythroid 2-related factor 2 (Nrf-2)/heme oxygenase 1 (HO-1) pathway exerting neuroprotective effects. BBB: blood-brain barrier; Cyp D: cyclophilin D; ATP: adenosine triphosphate; Drp1: dynamin-related protein 1; PGC-1α: peroxisome proliferator-activated receptor (PPAR) gamma coactivator 1α; SIRT1: sirtuin 1; MMPs: matrix metalloproteinases; RAGE: receptor for advanced glycation end products; S100B: S100 calcium-binding protein B; AMPK: adenosine monophosphate (AMP)-activated protein kinase
